# SCN5A
Type: protein
Organism: Homo sapiens
Identifier: Q14524
Protein name: Sodium channel protein type 5 subunit alpha

Curated causal relations that act on it:
- TNF (Tumor necrosis factor) up-regulates the activity of SCN5A (indirect).
  Evidence (PMID 26112872; Mus musculus, cerebral cortical neuron): TNF-α increases Na(+) currents by accelerating the channel activation as well as increasing the expression of VGSCs in a mechanism dependent upon NF-κB and p38 MAPK signal pathways in CNS neurons. TNF-α increased Na(+) currents by accelerating the activation of VGSCs. The threshold for action potential (AP) was decreased and firing rate were increased. VGSCs were up-regulated at both the mRNA and protein levels.
- AMPK (complex: PRKAB2, PRKAG1, PRKAA2, PRKAA1, PRKAG3, PRKAG2, PRKAB1) up-regulates the activity of SCN5A by phosphorylation at Thr101 (IVLNKGKtIFRFSAT).
  Evidence (PMID 33410863; Homo sapiens, neuron): Among the sites identified, only six were previously suggested to be the targets for specific kinases using in silico and/or in vitro analyses: S36 and S525 were attributed to the regulation by PKA; S484 and S664 were assigned to the serum- and glucocorticoid-inducible kinase 3 (SGK3); and S516 and S571 were ascribed to CaMKII (reviewed in Marionneau and Abriel, 2015). In marked contrast, several previously described phosphorylation sites were not detected in the present study, including the PKA-dependent S528, the CaMKII-associated T594, the PKC-dependent S1506, the adenosine monophosphate–activated protein kinase (AMPK)–dependent T101 (Liu et al., 2019), and the six Fyn-dependent tyrosines (Ahern et al., 2005; Iqbal et al., 2018). The simplest interpretation of these findings is that these three phosphorylation clusters, at positions S457-S460, S483-T486, and S664-S671, are likely involved in regulating the basal and/or gating properties of native cardiac NaV1.5 channels. Conversely, the other phosphorylation sites, with lower stoichiometries, may play spatially or temporally distinct roles in the physiological or more pathophysiological regulation of channel expression or gating.   Remarkably, this MS analysis also revealed that the vast majority of identified phosphorylation sites (at least 26) are clustered, suggesting concomitant phosphorylation and roles in regulating channel expression and/or function. Unexpectedly, however, except for S664, S667, and S671, no apparent effects of phosphomimetic or phosphosilent mutations were observed on heterologously expressed (in HEK-293 cells) NaV1.5
- CAMK2A (Calcium/calmodulin-dependent protein kinase type II subunit alpha) up-regulates the activity of SCN5A by phosphorylation at Ser516 (LSLTRGLsRTSMKPR), Thr594 (LHGKKNStVDCNGVV), Ser571 (PWPLRRTsAQGQPSP).
  Evidence (PMID 33410863; Homo sapiens, neuron): Among the sites identified, only six were previously suggested to be the targets for specific kinases using in silico and/or in vitro analyses: S36 and S525 were attributed to the regulation by PKA; S484 and S664 were assigned to the serum- and glucocorticoid-inducible kinase 3 (SGK3); and S516 and S571 were ascribed to CaMKII (reviewed in Marionneau and Abriel, 2015). In marked contrast, several previously described phosphorylation sites were not detected in the present study, including the PKA-dependent S528, the CaMKII-associated T594, the PKC-dependent S1506, the adenosine monophosphate–activated protein kinase (AMPK)–dependent T101 (Liu et al., 2019), and the six Fyn-dependent tyrosines (Ahern et al., 2005; Iqbal et al., 2018). The simplest interpretation of these findings is that these three phosphorylation clusters, at positions S457-S460, S483-T486, and S664-S671, are likely involved in regulating the basal and/or gating properties of native cardiac NaV1.5 channels. Conversely, the other phosphorylation sites, with lower stoichiometries, may play spatially or temporally distinct roles in the physiological or more pathophysiological regulation of channel expression or gating.   Remarkably, this MS analysis also revealed that the vast majority of identified phosphorylation sites (at least 26) are clustered, suggesting concomitant phosphorylation and roles in regulating channel expression and/or function. Unexpectedly, however, except for S664, S667, and S671, no apparent effects of phosphomimetic or phosphosilent mutations were observed on heterologously expressed (in HEK-293 cells) NaV1.5
- CAMK2B (Calcium/calmodulin-dependent protein kinase type II subunit beta) up-regulates the activity of SCN5A by phosphorylation at Thr594 (LHGKKNStVDCNGVV), Ser571 (PWPLRRTsAQGQPSP), Ser516 (LSLTRGLsRTSMKPR).
  Evidence (PMID 33410863; Homo sapiens): Among the sites identified, only six were previously suggested to be the targets for specific kinases using in silico and/or in vitro analyses: S36 and S525 were attributed to the regulation by PKA; S484 and S664 were assigned to the serum- and glucocorticoid-inducible kinase 3 (SGK3); and S516 and S571 were ascribed to CaMKII (reviewed in Marionneau and Abriel, 2015). In marked contrast, several previously described phosphorylation sites were not detected in the present study, including the PKA-dependent S528, the CaMKII-associated T594, the PKC-dependent S1506, the adenosine monophosphate–activated protein kinase (AMPK)–dependent T101 (Liu et al., 2019), and the six Fyn-dependent tyrosines (Ahern et al., 2005; Iqbal et al., 2018). The simplest interpretation of these findings is that these three phosphorylation clusters, at positions S457-S460, S483-T486, and S664-S671, are likely involved in regulating the basal and/or gating properties of native cardiac NaV1.5 channels. Conversely, the other phosphorylation sites, with lower stoichiometries, may play spatially or temporally distinct roles in the physiological or more pathophysiological regulation of channel expression or gating.   Remarkably, this MS analysis also revealed that the vast majority of identified phosphorylation sites (at least 26) are clustered, suggesting concomitant phosphorylation and roles in regulating channel expression and/or function. Unexpectedly, however, except for S664, S667, and S671, no apparent effects of phosphomimetic or phosphosilent mutations were observed on heterologously expressed (in HEK-293 cells) NaV1.5
- CAMK2D (Calcium/calmodulin-dependent protein kinase type II subunit delta) up-regulates the activity of SCN5A by phosphorylation at Ser571 (PWPLRRTsAQGQPSP), Ser516 (LSLTRGLsRTSMKPR), Ser1985 (DSVTRATsDNLQVRG), Ser1934 (LFRQQAGsGLSEEDA), Thr594 (LHGKKNStVDCNGVV).
  Evidence (PMID 33410863; Homo sapiens, neuron): Among the sites identified, only six were previously suggested to be the targets for specific kinases using in silico and/or in vitro analyses: S36 and S525 were attributed to the regulation by PKA; S484 and S664 were assigned to the serum- and glucocorticoid-inducible kinase 3 (SGK3); and S516 and S571 were ascribed to CaMKII (reviewed in Marionneau and Abriel, 2015). In marked contrast, several previously described phosphorylation sites were not detected in the present study, including the PKA-dependent S528, the CaMKII-associated T594, the PKC-dependent S1506, the adenosine monophosphate–activated protein kinase (AMPK)–dependent T101 (Liu et al., 2019), and the six Fyn-dependent tyrosines (Ahern et al., 2005; Iqbal et al., 2018). The simplest interpretation of these findings is that these three phosphorylation clusters, at positions S457-S460, S483-T486, and S664-S671, are likely involved in regulating the basal and/or gating properties of native cardiac NaV1.5 channels. Conversely, the other phosphorylation sites, with lower stoichiometries, may play spatially or temporally distinct roles in the physiological or more pathophysiological regulation of channel expression or gating.   Remarkably, this MS analysis also revealed that the vast majority of identified phosphorylation sites (at least 26) are clustered, suggesting concomitant phosphorylation and roles in regulating channel expression and/or function. Unexpectedly, however, except for S664, S667, and S671, no apparent effects of phosphomimetic or phosphosilent mutations were observed on heterologously expressed (in HEK-293 cells) NaV1.5
  Evidence (PMID 28882890; Phosphosite is derived from Figure 2): C-terminal phosphorylation of NaV1.5 impairs FGF13-dependent regulation of channel inactivation  Of 19 native NaV1.5 phosphorylation sites identified, two C-terminal phosphoserines at positions 1938 and 1989 showed increased phosphorylation in the CaMKIIδc-Tg compared with the WT ventricles.
- CAMK2G (Calcium/calmodulin-dependent protein kinase type II subunit gamma) up-regulates the activity of SCN5A by phosphorylation at Ser516 (LSLTRGLsRTSMKPR), Ser571 (PWPLRRTsAQGQPSP), Thr594 (LHGKKNStVDCNGVV).
  Evidence (PMID 33410863; Homo sapiens, neuron): Among the sites identified, only six were previously suggested to be the targets for specific kinases using in silico and/or in vitro analyses: S36 and S525 were attributed to the regulation by PKA; S484 and S664 were assigned to the serum- and glucocorticoid-inducible kinase 3 (SGK3); and S516 and S571 were ascribed to CaMKII (reviewed in Marionneau and Abriel, 2015). In marked contrast, several previously described phosphorylation sites were not detected in the present study, including the PKA-dependent S528, the CaMKII-associated T594, the PKC-dependent S1506, the adenosine monophosphate–activated protein kinase (AMPK)–dependent T101 (Liu et al., 2019), and the six Fyn-dependent tyrosines (Ahern et al., 2005; Iqbal et al., 2018). The simplest interpretation of these findings is that these three phosphorylation clusters, at positions S457-S460, S483-T486, and S664-S671, are likely involved in regulating the basal and/or gating properties of native cardiac NaV1.5 channels. Conversely, the other phosphorylation sites, with lower stoichiometries, may play spatially or temporally distinct roles in the physiological or more pathophysiological regulation of channel expression or gating.   Remarkably, this MS analysis also revealed that the vast majority of identified phosphorylation sites (at least 26) are clustered, suggesting concomitant phosphorylation and roles in regulating channel expression and/or function. Unexpectedly, however, except for S664, S667, and S671, no apparent effects of phosphomimetic or phosphosilent mutations were observed on heterologously expressed (in HEK-293 cells) NaV1.5
- PKA (protein family: PRKACA, PRKACG, PRKACB) up-regulates the activity of SCN5A by phosphorylation at Ser528 (KPRSSRGsIFTFRRR), Ser525 (TSMKPRSsRGSIFTF), Ser36 (AEKQARGsTTLQESR).
  Evidence (PMID 12242273; in vitro): These results demonstrate that the effect of PKA stimulation to increase cardiac INa requires at least 2 processes: phosphorylation of consensus sites in the I-II interdomain linker, and one or more additional molecular events mediated by the kinase, that could include phosphorylation of other substrates/proteins.
  Evidence (PMID 33410863; Homo sapiens, neuron): Among the sites identified, only six were previously suggested to be the targets for specific kinases using in silico and/or in vitro analyses: S36 and S525 were attributed to the regulation by PKA; S484 and S664 were assigned to the serum- and glucocorticoid-inducible kinase 3 (SGK3); and S516 and S571 were ascribed to CaMKII (reviewed in Marionneau and Abriel, 2015). In marked contrast, several previously described phosphorylation sites were not detected in the present study, including the PKA-dependent S528, the CaMKII-associated T594, the PKC-dependent S1506, the adenosine monophosphate–activated protein kinase (AMPK)–dependent T101 (Liu et al., 2019), and the six Fyn-dependent tyrosines (Ahern et al., 2005; Iqbal et al., 2018). The simplest interpretation of these findings is that these three phosphorylation clusters, at positions S457-S460, S483-T486, and S664-S671, are likely involved in regulating the basal and/or gating properties of native cardiac NaV1.5 channels. Conversely, the other phosphorylation sites, with lower stoichiometries, may play spatially or temporally distinct roles in the physiological or more pathophysiological regulation of channel expression or gating.   Remarkably, this MS analysis also revealed that the vast majority of identified phosphorylation sites (at least 26) are clustered, suggesting concomitant phosphorylation and roles in regulating channel expression and/or function. Unexpectedly, however, except for S664, S667, and S671, no apparent effects of phosphomimetic or phosphosilent mutations were observed on heterologously expressed (in HEK-293 cells) NaV1.5
- SGK3 (Serine/threonine-protein kinase Sgk3) up-regulates the activity of SCN5A by phosphorylation at Ser664 (GARQRALsAVSVLTS), Ser484 (KRRKRMSsGTEECGE).
  Evidence (PMID 33410863; Homo sapiens, neuron): Among the sites identified, only six were previously suggested to be the targets for specific kinases using in silico and/or in vitro analyses: S36 and S525 were attributed to the regulation by PKA; S484 and S664 were assigned to the serum- and glucocorticoid-inducible kinase 3 (SGK3); and S516 and S571 were ascribed to CaMKII (reviewed in Marionneau and Abriel, 2015). In marked contrast, several previously described phosphorylation sites were not detected in the present study, including the PKA-dependent S528, the CaMKII-associated T594, the PKC-dependent S1506, the adenosine monophosphate–activated protein kinase (AMPK)–dependent T101 (Liu et al., 2019), and the six Fyn-dependent tyrosines (Ahern et al., 2005; Iqbal et al., 2018). The simplest interpretation of these findings is that these three phosphorylation clusters, at positions S457-S460, S483-T486, and S664-S671, are likely involved in regulating the basal and/or gating properties of native cardiac NaV1.5 channels. Conversely, the other phosphorylation sites, with lower stoichiometries, may play spatially or temporally distinct roles in the physiological or more pathophysiological regulation of channel expression or gating.   Remarkably, this MS analysis also revealed that the vast majority of identified phosphorylation sites (at least 26) are clustered, suggesting concomitant phosphorylation and roles in regulating channel expression and/or function. Unexpectedly, however, except for S664, S667, and S671, no apparent effects of phosphomimetic or phosphosilent mutations were observed on heterologously expressed (in HEK-293 cells) NaV1.5
- TNF (Tumor necrosis factor) increases the expression of SCN5A by transcriptional regulation (indirect).
  Evidence (PMID 26112872; Mus musculus, cerebral cortical neuron): TNF-α increases Na(+) currents by accelerating the channel activation as well as increasing the expression of VGSCs in a mechanism dependent upon NF-κB and p38 MAPK signal pathways in CNS neurons. TNF-α increased Na(+) currents by accelerating the activation of VGSCs. The threshold for action potential (AP) was decreased and firing rate were increased. VGSCs were up-regulated at both the mRNA and protein levels.
- FGF11 (Fibroblast growth factor 11) down-regulates the activity of SCN5A by binding.
  Evidence (PMID 20679355; Homo sapiens, cardiac muscle): Sodium channel fast inactivation is modulated by alpha subunit interaction with a family of cytoplasmic proteins termed fibroblast growth factor homologous factors (FHFs). In this paper, we report that all A-type FHFs exert rapid onset long-term inactivation on Nav1.6 and other sodium channels.
- FGF12 (Fibroblast growth factor 12) down-regulates the activity of SCN5A by binding.
  Evidence (PMID 20679355; Homo sapiens, cardiac muscle): Sodium channel fast inactivation is modulated by alpha subunit interaction with a family of cytoplasmic proteins termed fibroblast growth factor homologous factors (FHFs). In this paper, we report that all A-type FHFs exert rapid onset long-term inactivation on Nav1.6 and other sodium channels.
- FGF13 (Fibroblast growth factor 13) down-regulates the activity of SCN5A by binding.
  Evidence (PMID 20679355; Homo sapiens, cardiac muscle): Sodium channel fast inactivation is modulated by alpha subunit interaction with a family of cytoplasmic proteins termed fibroblast growth factor homologous factors (FHFs). In this paper, we report that all A-type FHFs exert rapid onset long-term inactivation on Nav1.6 and other sodium channels.
- FGF14 (Fibroblast growth factor 14) down-regulates the activity of SCN5A by binding.
  Evidence (PMID 20679355; Homo sapiens, cardiac muscle): Sodium channel fast inactivation is modulated by alpha subunit interaction with a family of cytoplasmic proteins termed fibroblast growth factor homologous factors (FHFs). In this paper, we report that all A-type FHFs exert rapid onset long-term inactivation on Nav1.6 and other sodium channels.
- lidocaine (chemical) down-regulates the activity of SCN5A by chemical inhibition.
  Evidence (PMID 8786356; Xenopus laevis, oocyte): Surprisingly, hH1-beta 1 Na channels were threefold more sensitive to rested-state block by lidocaine (402 +/- 36 microM, n = 4-22) than were mu 1-beta 1 Na channels (1,168 +/- 34 microM, n = 7-19).
- CAMK2D (Calcium/calmodulin-dependent protein kinase type II subunit delta) down-regulates SCN5A by phosphorylation at Ser516 (LSLTRGLsRTSMKPR), Thr594 (LHGKKNStVDCNGVV).
  Evidence (PMID 22514276; Homo sapiens): A stable interaction between ?(C)-camkii and the intracellular loop between domains 1 and 2 of na(v)1.5 was observed. This region was also phosphorylated by ?(C)-camkii, specifically at the ser-516 and thr-594 sites.Wild-type (wt) and phosphomutant hna(v)1.5 were co-expressed with gfp-?(C)-camkii in hek293 cells, and i(na) was recorded. As observed in myocytes, camkii shifted wt i(na) availability to a more negative membrane potential and enhanced accumulation of i(na) into an intermediate inactivated state, but these effects were abolished by mutating either of these sites to non-phosphorylatable ala residues.
- FYN (Tyrosine-protein kinase Fyn) down-regulates SCN5A by phosphorylation at Tyr1495 (TEEQKKYyNAMKKLG).
  Evidence (PMID 15831816; Homo sapiens): This study addresses the effects of the src family tyrosine kinase fyn on na(v)1.5 cardiac sodium channels. Sodium currents were acquired by whole cell recording on hek-293 cells transiently expressing na(v)1.5. Acute treatment of cells with insulin caused a depolarizing shift in steady-state inactivation, an effect eliminated by the src-specific tyrosine kinase inhibitor pp2 we provide evidence that this linker is a substrate for fyn in vitro, and that y1495 is a preferred phosphorylation site.
- PRKAA1 (5'-AMP-activated protein kinase catalytic subunit alpha-1) destabilizes SCN5A by phosphorylation at Thr101 (IVLNKGKtIFRFSAT).
  Evidence (PMID 30759345; Homo sapiens, HEK-293T cell): AMPK was found to phosphorylate Nav1.5 at threonine (T) 101, which then regulates the interaction between Nav1.5 and the autophagic adaptor protein, microtubule-associated protein 1 light chain 3 (LC3), by exposing the LC3-interacting region adjacent to T101 in Nav1.5.
- ESR1 (Estrogen receptor) represses the expression of SCN5A by transcriptional regulation (indirect).
  Evidence (PMID 24493753; Homo sapiens, MCF-7 cell, spinal ganglion): The effects of β-oestradiol (E2), the biologically active form of oestrogen, are classically mediated by two types of oestrogen receptor (ER): ERα and ERβ. E2 has both non-genomic and genomic effects upon VGSC expression/activity; and (ii) transcriptionally, E2 (via ERα) downregulates functional VGSC (nNav1.5) expression in BCa cells.
- IL10 (Interleukin-10) represses the expression of SCN5A by transcriptional regulation (indirect).
  Evidence (PMID 23357618; Rattus norvegicus, neuron, spinal ganglion): Interleukin-10 down-regulates voltage gated sodium channels in rat dorsal root ganglion neurons. Consistent with the electrophysiological results, real-time PCR and western blot revealed that IL-10 (200 pg/ml) down-regulated VGSCs in both mRNA and protein levels and reversed the up-regulation of VGSCs by TNF-α.
- NEDD4L (E3 ubiquitin-protein ligase NEDD4-like) destabilizes SCN5A by ubiquitination.
  Evidence (PMID 23778145; Mus musculus, neuron): The control of Nav density at the cell membrane is crucial to ensuring normal neuronal excitability. Navs are subject to posttranslational modifications that may influence their cell membrane availability. Ubiquitylation is a key process that orchestrates the internalization and subsequent degradation or recycling of Navs. This is accomplished by ubiquitin protein ligases, such as NEDD4-2 (neuronal precursor cell expressed developmentally downregulated-4 type 2).